Text mining of the figure suggests these Homo sapiens genes: RAPGEF4, TH, KITLG

Caption: Analysis of miRNA‐mRNA regulatory network concerning Phospholipase D signaling pathway. Phospholipase D signaling pathway, gene, miRNA.
Paper: Hypoxia induced changes in miRNAs and their target mRNAs in extracellular vesicles of esophageal squamous cancer cells. Fangyu Chen, et al. Thorac Cancer. 2020 Mar;11(3):570-580. PMC7049507, F4
Pathway figure: Analysis of miRNA‐mRNA regulatory network concerning Phospholipase D signaling pathway
